# UDP (part 2 of 2)
KEGG compound C00015

## Reactions
  UDP-L-rhamnose + Flavanone 7-O-beta-D-glucoside <=> UDP + Flavanone 7-O-[alpha-L-rhamnosyl-(1->2)-beta-D-glucoside] (R07337, EC 2.4.1.236)
  UDP-glucose + Flavonol <=> UDP + Flavonol 7-O-beta-D-glucoside (R07338, EC 2.4.1.237)
  UDP-glucose + Flavonol 3-O-beta-D-glucoside <=> UDP + Flavonol 3-O-beta-D-glucosyl-(1->2)-beta-D-glucoside (R07339, EC 2.4.1.239)
  UDP-glucose + Flavonol 3-O-beta-D-glucosyl-(1->2)-beta-D-glucoside <=> UDP + Flavonol 3-O-beta-D-glucosyl-(1->2)-beta-D-glucosyl-(1->2)-beta-D-glucoside (R07340, EC 2.4.1.240)
  UDP-N-acetyl-alpha-D-glucosamine + 3-beta-D-Glucuronosyl-3-beta-D-galactosyl-4-beta-D-galactosyl-O-beta-D-xylosylprotein <=> UDP + alpha-N-Acetyl-D-glucosaminyl-(1->4)-beta-D-glucuronosyl-(1->3)-beta-D-galactosyl-(1->3)-beta-D-galactosyl-(1->4)-beta-D-xylosylproteoglycan (R07397, EC 2.4.1.223)
  UDP-glucose + DIBOA <=> UDP + DIBOA-glucoside (R07426, EC 2.4.1.202)
  Zeaxanthin + 2 UDP-glucose <=> Zeaxanthin diglucoside + 2 UDP (R07574, EC 2.4.1.276)
  Abscisate + UDP-glucose <=> Abscisic acid glucose ester + UDP (R07575, EC 2.4.1.263)
  UDP-L-Ara4FN + di-trans,poly-cis-Undecaprenyl phosphate <=> Undecaprenyl phosphate alpha-L-Ara4FN + UDP (R07661, EC 2.4.2.53)
  Glycitein + UDP-glucose <=> Glycitin + UDP (R07718, EC 2.4.1.170)
  Daidzein + UDP-glucose <=> Daidzin + UDP (R07720, EC 2.4.1.170)
  Formononetin + UDP-glucose <=> Ononin + UDP (R07729, EC 2.4.1.170)
  Medicarpin + UDP-glucose <=> (-)-Medicocarpin + UDP (R07740, EC 2.4.1.170)
  (-)-Maackiain + UDP-glucose <=> Trifolirhizin + UDP (R07753, EC 2.4.1.170)
  Pelargonidin 3-O-glucoside + UDP-glucose <=> Pelargonin + UDP (R07874, EC 2.4.1.298)
  Pelargonidin 3-O-(6-caffeoyl-beta-D-glucoside) + UDP-glucose <=> Pelargonidin 3-O-(6-caffeoyl-beta-D-glucoside) 5-O-beta-D-glucoside + UDP (R07875, EC 2.4.1.-)
  Pelargonidin 3-O-glucoside + UDP-glucose <=> Pelargonidin 3-O-sophoroside + UDP (R07877, EC 2.4.1.297)
  Cyanidin 3-O-glucoside + UDP-glucose <=> Cyanidin 3-O-sophoroside + UDP (R07878, EC 2.4.1.297)
  Delphinidin 3-O-glucoside + UDP-glucose <=> Delphinidin 3-O-sophoroside + UDP (R07879, EC 2.4.1.297)
  Delphinidin 3-O-glucoside + UDP-L-rhamnose <=> Delphinidin 3-O-rutinoside + UDP (R07903, EC 2.4.1.-)
  Delphinidin 3-O-glucoside + UDP-glucose <=> Delphinidin 3,5-diglucoside + UDP (R07911, EC 2.4.1.298)
  Delphinidin 3,5-diglucoside + UDP-glucose <=> Delphinidin 3,5,3'-triglucoside + UDP (R07912, EC 2.4.1.238)
  Delphinidin 3-O-(6''-O-malonyl)-beta-D-glucoside + UDP-glucose <=> Delphinidin 3-O-(6''-O-malonyl)-beta-glucoside-3'-O-beta-glucoside + UDP (R07913, EC 2.4.1.238, 2.4.1.249)
  Delphinidin 3-O-(6''-O-malonyl)-beta-glucoside-3'-O-beta-glucoside + UDP-glucose <=> Ternatin C5 + UDP (R07914, EC 2.4.1.249)
  Delphinidin 3-glucoside 5-caffoyl-glucoside + UDP-glucose <=> Albireodelphin + UDP (R07923, EC 2.4.1.238)
  Cyanidin 3-O-(6-O-malonyl-beta-D-glucoside) + UDP-glucuronate <=> Cyanidin-3-O-(6''-O-malonyl-2''-O-glucuronyl)glucoside + UDP (R07932, EC 2.4.1.254)
  Naringenin chalcone + UDP-glucose <=> 2',4,4',6'-Tetrahydroxychalcone 4'-O-glucoside + UDP (R08006, EC 2.4.1.286)
  Eriodictyol chalcone + UDP-glucose <=> 2',3,4,4',6'-Peptahydroxychalcone 4'-O-glucoside + UDP (R08007, EC 2.4.1.286)
  Naringenin chalcone + UDP-glucose <=> Phlorizin chalcone + UDP (R08013, EC 2.4.1.-)
  UDP-glucose + Hesperetin <=> UDP + Hesperetin 7-O-glucoside (R08021, EC 2.4.1.185)
  Hesperetin 7-O-glucoside + UDP-L-rhamnose <=> Neohesperidin + UDP (R08022, EC 2.4.1.236)
  Zeatin + UDP-glucose <=> trans-Zeatin-7-beta-D-glucoside + UDP (R08075, EC 2.4.1.-)
  Dihydrozeatin + UDP-glucose <=> Dihydrozeatin-O-glucoside + UDP (R08076, EC 2.4.1.-)
  Kaempferol-3-O-galactoside + UDP-glucose <=> Kaempferol 3-O-beta-D-glucosylgalactoside + UDP (R08128, EC 2.4.1.-)
  Indolylmethylthiohydroximate + UDP-glucose <=> Indolylmethyl-desulfoglucosinolate + UDP (R08164, EC 2.4.1.195)
  SN-38 + UDP-glucuronate <=> SN38 glucuronide + UDP (R08259, EC 2.4.1.17)
  UDP-glucuronate + Codeine <=> UDP + Codeine-6-glucuronide (R08261, EC 2.4.1.17)
  Morphine + UDP-glucuronate <=> Morphine-3-glucuronide + UDP (R08262, EC 2.4.1.17)
  Morphine + UDP-glucuronate <=> Morphine-6-glucuronide + UDP (R08263, EC 2.4.1.17)
  UDP-glucose + N6-Alkylaminopurine <=> UDP + N6-Alkylaminopurine-9-beta-D-glucoside (R08369, EC 2.4.1.118)
  UDP-glucose + Sinapate <=> UDP + 4-O-beta-D-Glucosyl-sinapate (R08533, EC 2.4.1.126)
  UDP-glucose + 4-Coumarate <=> UDP + p-Coumaroyl-D-glucose (R08534, EC 2.4.1.126)
  UDP-glucuronate + H2O <=> UDP + D-Glucuronate (R08615, EC 2.4.1.17)
  p-Hydroxyphenylacetothiohydroximate + UDP-glucose <=> p-Hydroxybenzyldesulphoglucosinolate + UDP (R08661, EC 2.4.1.195)
  4-Methylthiobutylthiohydroximate + UDP-glucose <=> 3-Methylthiopropyl-desulfoglucosinolate + UDP (R08668, EC 2.4.1.195)
  Thiohydroximic acid + UDP-glucose <=> desulfo-Glucosinolate + UDP (R08687, EC 2.4.1.195)
  Curcumin + UDP-glucose <=> Curcumin monoglucoside + UDP (R08813, EC 2.4.1.-)
  Curcumin monoglucoside + UDP-glucose <=> Curcumin diglucoside + UDP (R08814, EC 2.4.1.-)
  2-Carboxy-2,3-dihydro-5,6-dihydroxyindole + UDP-glucose <=> cyclo-Dopa 5-O-glucoside + UDP (R08816, EC 2.4.1.-)
  cyclo-Dopa 5-O-glucoside + UDP-glucuronate <=> cyclo-Dopa-glucuronylglucoside + UDP (R08817, EC 2.4.1.-)
  Betanidin + UDP-glucose <=> Betanin + UDP (R08822, EC 2.4.1.-)
  Betanin + UDP-glucuronate <=> Amaranthin + UDP (R08824, EC 2.4.1.-)
  Betanidin + UDP-glucose <=> Gomphrenin-I + UDP (R08830, EC 2.4.1.-)
  UDP-glucose + Ferulate <=> 1-O-Feruloyl-beta-D-glucose + UDP (R08839, EC 2.4.1.120, 2.4.1.126)
  Limonoate A-ring-lactone + UDP-glucose <=> Glucosyl-limonin + UDP (R08859, EC 2.4.1.210)
  UDP-N-acetyl-alpha-D-glucosamine + 2-Deoxystreptamine <=> UDP + 2'-N-Acetylparomamine (R08894, EC 2.4.1.283)
  UDP-N-acetyl-alpha-D-glucosamine + Ribostamycin <=> UDP + 2'''-N-Acetyl-6'''-deamino-6'''-hydroxyneomycin C (R08900, EC 2.4.1.285)
  4-(Methylnitrosamino)-1-(3-pyridyl)-1-butanol + UDP-glucuronate <=> 4-(Methylnitrosamino)-1-(3-pyridyl)-1-butanol glucuronide + UDP (R09426, EC 2.4.1.17)
  4-(Methylnitrosamino)-1-(3-pyridyl)-1-butanol + UDP-glucuronate <=> NNAL-N-glucuronide + UDP (R09427, EC 2.4.1.17)
  UDP-glucuronate + Acceptor <=> UDP + Acceptor beta-D-glucuronoside (R09428, EC 2.4.1.17)
  UDP-glucuronate + Baicalein <=> UDP + Baicalin (R09529, EC 2.4.1.253)
  UDP-N-acetyl-alpha-D-glucosamine + 1D-myo-Inositol 3-phosphate <=> 1-O-(2-Acetamido-2-deoxy-alpha-D-glucopyranosyl)-1D-myo-inositol 3-phosphate + UDP (R09634, EC 2.4.1.250)
  UDP-glucuronate + Cyanidin 3-O-glucoside <=> UDP + Cyanidin 3-O-(2-O-beta-D-glucuronosyl)-beta-D-glucoside (R09635, EC 2.4.1.254)
  UDP-glucuronate + Soyasapogenol B <=> UDP + Soyasapogenol B 3-O-D-glucuronide (R09636, EC 2.4.1.262)
  UDP-N-acetyl-alpha-D-glucosamine + [Protein]-L-serine <=> UDP + [Protein]-3-O-(N-acetyl-D-glucosaminyl)-L-serine (R09676, EC 2.4.1.255)
  UDP-N-acetyl-alpha-D-glucosamine + [Protein]-L-threonine <=> UDP + [Protein]-3-O-(N-acetyl-D-glucosaminyl)-L-threonine (R09677, EC 2.4.1.255)
  UDP-glucuronate + D-Man-alpha-(1->3)-D-Glc-beta-(1->4)-D-Glc-alpha-1-diphospho-ditrans,octacis-undecaprenol <=> UDP + D-GlcA-beta-(1->2)-D-Man-alpha-(1->3)-D-Glc-beta-(1->4)-D-Glc-alpha-1-diphospho-ditrans,octacis-undecaprenol (R09732, EC 2.4.1.264)
  UDP-alpha-D-galactose + Soyasapogenol B 3-O-D-glucuronide <=> UDP + Soyasaponin III (R09753, EC 2.4.1.272)
  UDP-L-rhamnose + Soyasaponin III <=> UDP + Soyasaponin I (R09754, EC 2.4.1.273)
  UDP-alpha-D-galactose + N-Acetyl-beta-D-glucosaminyl-(1->3)-beta-D-galactosyl-(1->4)-beta-D-glucosyl-(1<->1)-ceramide <=> UDP + beta-D-Galactosyl-(1->4)-N-acetyl-beta-D-glucosaminyl-(1->3)-beta-D-galactosyl-(1->4)-beta-D-glucosyl-(1<->1)-ceramide (R09755, EC 2.4.1.275)
  UDP-glucose + Crocetin <=> UDP + beta-D-Glucosyl crocetin (R09757, EC 2.4.1.271)
  UDP-glucose + beta-D-Glucosyl crocetin <=> UDP + Bis(beta-D-glucosyl) crocetin (R09758, EC 2.4.1.271)
  UDP-glucose + beta-D-Gentiobiosyl crocetin <=> UDP + trans-Crocetin (beta-D-glucosyl) (beta-D-gentibiosyl) ester (R09759, EC 2.4.1.271)
  Kaempferol + UDP-L-rhamnose <=> Afzelin + UDP (R09802, EC 2.4.1.-)
  Quercetin + UDP-L-rhamnose <=> Quercitrin + UDP (R09803, EC 2.4.1.-)
  Quercitrin + UDP-glucose <=> Quercetin 3-O-rhamnoside 7-O-glucoside + UDP (R09804, EC 2.4.1.-)
  UDP-2,4-bis(acetamido)-2,4,6-trideoxy-beta-L-altropyranose + H2O <=> 2,4-Bis(acetamido)-2,4,6-trideoxy-beta-L-altropyranose + UDP (R09834, EC 3.6.1.57)
  UDP-glucose + N-Demethylansamitocin P-3 <=> UDP + Ansamitocinoside P-3 (R09857, EC 2.4.1.-)
  (2R)-2-Hydroxy-2-methylbutanenitrile + UDP-glucose <=> UDP + Lotaustralin (R10037, EC 2.4.1.63)
  2 UDP-glucose + Delphinidin 3-O-(6''-O-malonyl)-beta-D-glucoside <=> 2 UDP + Ternatin C5 (R10063, EC 2.4.1.249)
  UDP-glucose + 2-Deoxystreptamine <=> UDP + 2'-Deamino-2'-hydroxyparomamine (R10096, EC 2.4.1.284)
  UDP-N,N'-diacetylbacillosamine + H2O <=> UDP + 2,4-Diacetamido-2,4,6-trideoxy-D-mannopyranose (R10187, EC 3.2.1.184)
  UDP-N-acetyl-D-galactosamine + N,N'-Diacetyl-alpha-D-bacillosaminyldiphospho-tritrans,heptacis-undecaprenol <=> UDP + N-Acetyl-D-galactosaminyl-alpha-(1->3)-N,N'-diacetyl-alpha-D-bacillosaminyldiphospho-tritrans,heptacis-undecaprenol (R10188, EC 2.4.1.290)
  UDP-alpha-D-galactose + Cyanidin <=> UDP + Cyanidin 3-O-galactoside (R10240, EC 2.4.1.294)
  UDP-D-xylose + Anthocyanidin 3-O-beta-D-glucoside <=> UDP + Anthocyanidin 3-O-beta-D-sambubioside (R10256, EC 2.4.2.51)
  UDP-D-xylose + Cyanidin 3-O-galactoside <=> UDP + Cyanidin 3-O-(beta-D-xylosyl-(1->2)-beta-D-galactoside) (R10257, EC 2.4.2.50)
  UDP-glucose + Anthocyanidin 3-O-beta-D-glucoside <=> UDP + Anthocyanidin-3,5-diglucoside (R10262, EC 2.4.1.298)
  UDP-glucose + Anthocyanidin 3-O-beta-D-glucoside <=> UDP + Anthocyanidin 3-O-sophoroside (R10263, EC 2.4.1.297)
  UDP-glucose + Anthocyanidin 3-O-[2-O-(4-coumaroyl)-alpha-L-rhamnosyl-(1->6)-beta-D-glucoside] <=> UDP + Anthocyanidin 3-O-[2-O-(4-coumaroyl)-alpha-L-rhamnosyl-(1->6)-beta-D-glucoside] 5-O-beta-D-glucoside (R10264, EC 2.4.1.296)
  UDP-glucose + Anthocyanidin 3-O-beta-D-sambubioside <=> UDP + Anthocyanidin 5-O-beta-D-glucoside 3-O-beta-D-sambubioside (R10265, EC 2.4.1.295)
  Pelargonidin 3-O-glucoside + UDP-D-xylose <=> Pelargonidin 3-O-beta-D-sambubioside + UDP (R10290, EC 2.4.2.51)
  Cyanidin 3-O-glucoside + UDP-D-xylose <=> Cyanidin 3-O-beta-D-sambubioside + UDP (R10291, EC 2.4.2.51)
  Delphinidin 3-O-glucoside + UDP-D-xylose <=> Delphinidin 3-O-beta-D-sambubioside + UDP (R10292, EC 2.4.2.51)
  Pelargonidin 3-O-beta-D-sambubioside + UDP-glucose <=> Pelargonidin 5-O-beta-D-glucoside 3-O-beta-D-sambubioside + UDP (R10293, EC 2.4.1.295)
  Cyanidin 3-O-beta-D-sambubioside + UDP-glucose <=> Cyanidin 5-O-beta-D-glucoside 3-O-beta-D-sambubioside + UDP (R10294, EC 2.4.1.295)
  Delphinidin 3-O-beta-D-sambubioside + UDP-glucose <=> Delphinidin 5-O-beta-D-glucoside 3-O-beta-D-sambubioside + UDP (R10295, EC 2.4.1.295)
  UDP-kanosamine + 2'-Deamino-2'-hydroxyneamine <=> UDP + Kanamycin A (R10424, EC 2.4.1.301)
  UDP-kanosamine + Neamine <=> UDP + Kanamycin B (R10425, EC 2.4.1.301)
  UDP-kanosamine + Paromamine <=> UDP + Kanamycin C (R10426, EC 2.4.1.301)
  UDP-kanosamine + 2'-Deamino-2'-hydroxyparomamine <=> UDP + Kanamycin X (R10427, EC 2.4.1.301)
  UDP-alpha-D-galactose + N-Acetyl-D-glucosaminyldiphosphoundecaprenol <=> UDP + beta-D-Gal-(1->3)-alpha-D-GlcNAc-diphospho-ditrans,octacis-undecaprenol (R10432, EC 2.4.1.303)
  UDP-alpha-D-galactose + N-Acetyl-D-glucosaminyldiphosphoundecaprenol <=> UDP + beta-D-Gal-(1->4)-alpha-D-GlcNAc-diphospho-ditrans,octacis-undecaprenol (R10433, EC 2.4.1.304)
  UDP-glucose + N-Acetyl-D-glucosaminyldiphosphoundecaprenol <=> UDP + beta-D-Glc-(1->3)-alpha-D-GlcNAc-diphospho-ditrans,octacis-undecaprenol (R10434, EC 2.4.1.305)
  UDP-N-acetyl-D-galactosamine + N-Acetyl-alpha-D-galactosaminyl-diphospho-ditrans,octacis-undecaprenol <=> UDP + alpha-D-GalNAc-(1->3)-alpha-D-GalNAc-diphospho-ditrans,octacis-undecaprenol (R10435, EC 2.4.1.306)
  UDP-alpha-D-galactose + alpha-D-GalNAc-(1->3)-alpha-D-GalNAc-diphospho-ditrans,octacis-undecaprenol <=> UDP + beta-D-Gal-(1->3)-alpha-D-GalNAc-(1->3)-alpha-D-GalNAc-diphospho-ditrans,octacis-undecaprenol (R10436, EC 2.4.1.122)
  UDP-alpha-D-galactose + alpha-L-Fuc-(1->2)-beta-D-Gal-(1->3)-alpha-D-GalNAc-(1->3)-alpha-D-GalNAc-diphospho-ditrans,octacis-undecaprenol <=> UDP + alpha-D-Gal-(1->3)-(alpha-L-Fuc-(1->2))-beta-D-Gal-(1->3)-alpha-D-GalNAc-(1->3)-alpha-D-GalNAc-diphospho-ditrans,octacis-undecaprenol (R10440, EC 2.4.1.309)
  UDP-glucose + Vancomycin aglycone <=> UDP + Desvancosaminyl-vancomycin (R10594, EC 2.4.1.310)
  UDP-N-acetyl-alpha-D-glucosamine + 3-O-(alpha-D-Mannosyl)-L-threonyl-[protein] <=> UDP + 3-O-[N-Acetyl-beta-D-glucosaminyl-(1->4)-alpha-D-mannosyl]-L-threonyl-[protein] (R10596, EC 2.4.1.312)
  UDP-glucose + Ginsenoside Rd <=> UDP + Ginsenoside Rb1 (R10607, EC 2.4.1.314)
  UDP-D-xylose + Kaempferol <=> UDP + Kaempferol 3-O-beta-D-xyloside (R10609, EC 2.4.2.56)
  3-O-[N-Acetyl-beta-D-glucosaminyl-(1->4)-alpha-D-mannosyl]-L-threonyl-[protein] + UDP-N-acetyl-D-galactosamine <=> 3-O-[N-Acetyl-beta-D-galactosaminyl-(1->3)-N-acetyl-beta-D-glucosaminyl-(1->4)-alpha-D-mannosyl]-L-threonyl-[protein] + UDP (R10620, EC 2.4.1.313)
  Mandelonitrile + UDP-glucose <=> Prunasin + UDP (R10638, EC 2.4.1.354)
  Prunasin + UDP-glucose <=> Amygdalin + UDP (R10639)
  1-Alkyl-2-acylglycerol + UDP-alpha-D-galactose <=> Galactosyl-1-alkyl-2-acylglycerol + UDP (R10804, EC 2.4.1.47)
  Diglucosyldiacylglycerol + UDP-glucose <=> Triglucosyldiacylglycerol + UDP (R10807, EC 2.4.1.315)
  UDP-glucose + 7-Deoxyloganetate <=> UDP + 7-Deoxyloganate (R10834, EC 2.4.1.323)
  UDP-glucose + 7-Deoxyloganetin <=> UDP + Deoxyloganin (R10835, EC 2.4.1.324)
  UDP-glucose + 1,2-Diacyl-sn-glycerol <=> UDP + 1,2-Diacyl-3-alpha-D-glucosyl-sn-glycerol (R10850, EC 2.4.1.337)
  UDP-alpha-D-galactose + 1,2-Diacyl-3-alpha-D-glucosyl-sn-glycerol <=> UDP + Galactosylglucosyldiacylglycerol (R10865, EC 2.4.1.-)
  UDP-glucose + beta-D-Glucosyl crocetin <=> UDP + beta-D-Gentiobiosyl crocetin (R10988, EC 2.4.1.330)
  UDP-glucose + Bis(beta-D-glucosyl) crocetin <=> UDP + trans-Crocetin (beta-D-glucosyl) (beta-D-gentibiosyl) ester (R10989, EC 2.4.1.330)
  UDP-glucose + trans-Crocetin (beta-D-glucosyl) (beta-D-gentibiosyl) ester <=> UDP + Crocin (R10990, EC 2.4.1.330)
  Bacteriohopanetetrol + UDP-N-acetyl-alpha-D-glucosamine <=> Bacteriohopanetetrol-acetylglucosamine + UDP (R11115)
  UDP-2,3-diacetamido-2,3-dideoxy-alpha-D-glucuronate + Archaeal dolichyl N-acetyl-alpha-D-glucosaminyl phosphate <=> UDP + Archaeal dolichyl 3-O-(2,3-diacetamido-2,3-dideoxy-beta-D-glucuronsyl)-N-acetyl-alpha-D-glucosaminyl phosphate (R11224, EC 2.4.1.335)
  Validoxylamine A + UDP-glucose <=> Validamycin A + UDP (R11241, EC 2.4.1.338)
  UDP-glucose + 2'-Deamino-2'-hydroxyneamine <=> UDP + Kanamycin D (R11271, EC 2.4.1.301)
  UDP-glucose + Neamine <=> UDP + 3''-Deamino-3''-hydroxykanamycin B (R11272, EC 2.4.1.301)
  UDP-kanosamine + Nebramine <=> UDP + Tobramycin (R11278, EC 2.4.1.-)
  UDP-N-acetyl-alpha-D-glucosamine + 5-Ribosylparomamine <=> UDP + 2'''-N-Acetyl-6'''-deamino-6'''-hydroxyparomomycin II (R11282, EC 2.4.1.-)
  UDP-D-xylose + Paromamine <=> UDP + Gentamicin A2 (R11289, EC 2.4.2.-)
  UDP-glucose + D-Glucose <=> alpha,alpha-Trehalose + UDP (R11306, EC 2.4.1.245)
  UDP-alpha-D-galactose + N-Acetyl-D-glucosaminyldiphosphoundecaprenol <=> UDP + alpha-D-Gal-(1->3)-alpha-D-GlcNAc-diphospho-ditrans,octacis-undecaprenol (R11599, EC 2.4.1.343)
  UDP-alpha-D-galactose + N-Acetyl-beta-D-glucosaminide <=> UDP + 1,3-beta-D-Galactosyl-N-acetyl-D-glucosaminyl-R (R11714, EC 2.4.1.86)
  UDP-N-acetyl-alpha-D-glucosamine + beta-D-Gal-(1->4)-beta-D-GlcNAc-(1->3)-beta-D-Gal-(1->4)-beta-D-GlcNAc-R <=> UDP + beta-D-Gal-(1->4)-beta-D-GlcNAc-(1->3)-[beta-D-GlcNAc-(1->6)]-beta-D-Gal-(1->4)-beta-D-GlcNAc-R (R11879, EC 2.4.1.150)
  UDP-glucose + Mogrol <=> Mogroside IE + UDP (R11939, EC 2.4.1.350)
  UDP-L-rhamnose + alpha-D-Galacturonosyl-[(1->2)-alpha-L-rhamnosyl-(1->4)-alpha-D-galacturonosyl]n <=> UDP + [(1->2)-alpha-L-Rhamnosyl-(1->4)-alpha-D-galacturonosyl]n (R11972, EC 2.4.1.351)
  n UDP-N-acetyl-alpha-D-glucosamine + 4-O-(D-Ribitylphospho)n-di[(2R)-1-glycerophospho]-N-acetyl-beta-D-mannosaminyl-(1->4)-N-acetyl-alpha-D-glucosaminyl-diphospho-ditrans,octacis-undecaprenol <=> n UDP + 4-O-(2-N-Acetyl-beta-D-glucosaminyl-D-ribitylphospho)n-di[(2R)-1-glycerophospho]-N-acetyl-beta-D-mannosaminyl-(1->4)-N-acetyl-alpha-D-glucosaminyl-diphospho-ditrans,octacis-undecaprenol (R12014, EC 2.4.1.355)
  n UDP-glucose + 4-O-[(1-D-Ribitylphospho)n-(1-D-ribitylphospho)-(2R)-1-glycerophospho]-N-acetyl-beta-D-mannosaminyl-(1->4)-N-acetyl-alpha-D-glucosaminyl-diphospho-ditrans,octacis-undecaprenol <=> n UDP + 4-O-[(2-beta-D-Glucosyl-1-D-ribitylphospho)n-(1-D-ribitylphospho)-(2R)-1-glycerophospho]-N-acetyl-beta-D-mannosaminyl-(1->4)-N-acetyl-alpha-D-glucosaminyl-diphospho-ditrans,octacis-undecaprenol (R12036, EC 2.4.1.53)
  n UDP-N-acetyl-alpha-D-glucosamine + 4-O-(D-Ribitylphospho)n-di[(2R)-1-glycerophospho]-N-acetyl-beta-D-mannosaminyl-(1->4)-N-acetyl-alpha-D-glucosaminyl-diphospho-ditrans,octacis-undecaprenol <=> n UDP + 4-O-(2-N-Acetyl-alpha-D-glucosaminyl-D-ribitylphospho)n-di[(2R)-1-glycerophospho]-N-acetyl-beta-D-mannosaminyl-(1->4)-N-acetyl-alpha-D-glucosaminyl-diphospho-ditrans,octacis-undecaprenol (R12037, EC 2.4.1.70)
  UDP-glucose + (E)-omega-(Methylthio)alkyl-thiohydroximate <=> UDP + Aliphatic desulfoglucosinolate (R12045, EC 2.4.1.195)
  Kaempferol 3-O-glucoside + UDP-L-rhamnose <=> Kaempferol-3-O-rutinoside + UDP (R12046, EC 2.4.1.159)
  Afzelin + UDP-glucose <=> Kaempferol 3-O-rhamnoside-7-O-glucoside + UDP (R12047, EC 2.4.1.-)
  UDP-glucose + Phloretin <=> UDP + Phlorizin (R12088, EC 2.4.1.357)
  UDP-glucuronate + Archaeal dolichyl alpha-D-glucosyl phosphate <=> UDP + Archaeal dolichyl beta-D-glucuronosyl-(1->4)-alpha-D-glucosyl phosphate (R12100, EC 2.4.1.356)
  UDP-glucose + 2-Acylphloroglucinol <=> UDP + 2-Acylphloroglucinol 1-O-beta-D-glucoside (R12160, EC 2.4.1.358)
  UDP-glucose + 2'-Hydroxy-beta-oxodihydrochalcone <=> UDP + 3'-(beta-D-Glucopyranosyl)-2'-hydroxy-beta-oxodihydrochalcone (R12290, EC 2.4.1.360)
  UDP-glucose + Protopanaxadiol <=> UDP + Ginsenoside C-K (R12382, EC 2.4.1.363)
  UDP-glucose + Protopanaxadiol <=> UDP + (20S)-Ginsenoside Rh2 (R12383, EC 2.4.1.364)
  UDP-glucose + Ginsenoside C-K <=> UDP + Ginsenoside F2 (R12384, EC 2.4.1.364)
  UDP-glucose + (20S)-Ginsenoside Rh2 <=> UDP + Ginsenoside Rg3 (R12385, EC 2.4.1.365)
  UDP-glucose + Ginsenoside F2 <=> UDP + Ginsenoside Rd (R12386, EC 2.4.1.365)
  UDP-glucose + Ginsenoside F1 <=> UDP + Ginsenoside Rg1 (R12387, EC 2.4.1.366, 2.4.1.367)
  UDP-glucose + Protopanaxatriol <=> UDP + Ginsenoside Rh1 (R12388, EC 2.4.1.367)
  UDP-glucose + Oleanolic acid <=> UDP + Oleanolate 3-O-beta-D-glucoside (R12389, EC 2.4.1.368)
  UDP-glucose + Enterochelin <=> UDP + Monoglucosyl-enterobactin (R12469, EC 2.4.1.369)
  UDP-glucose + Monoglucosyl-enterobactin <=> UDP + Diglucosyl-enterobactin (R12470, EC 2.4.1.369)
  UDP-glucose + Diglucosyl-enterobactin <=> UDP + Triglucosyl-enterobactin (R12471, EC 2.4.1.369)
  UDP-2-acetamido-4-(D-alanylamino)-2,4,6-trideoxy-alpha-D-mannopyranose + H2O <=> 2-Acetamido-4-(D-alanylamino)-2,4,6-trideoxy-D-mannopyranose + UDP (R12559, EC 3.6.1.-)
  UDP-2,4-diacetamido-2,4,6-trideoxy-beta-L-gulose + H2O <=> 2,4-Diacetamido-2,4,6-trideoxy-beta-L-gulose + UDP (R12564, EC 3.6.1.-)
  n UDP-glucose + 4-O-{Poly[(2R)-glycerophospho]-(2R)-glycerophospho}-N-acetyl-beta-D-mannosaminyl-(1->4)-N-acetyl-alpha-D-glucosaminyl-diphospho-ditrans,octacis-undecaprenol <=> n UDP + 4-O-{Poly[(2R)-2-alpha-D-glucosyl-1-glycerophospho]-(2R)-glycerophospho}-N-acetyl-beta-D-mannosaminyl-(1->4)-N-acetyl-alpha-D-glucosaminyl-diphospho-ditrans,octacis-undecaprenol (R12807, EC 2.4.1.52)
  Phenyllactate + UDP-glucose <=> Phenyllactylglucose + UDP (R12916, EC 2.4.1.399, 2.4.1.-)
  UDP-N-acetyl-alpha-D-glucosamine + G00399 <=> UDP + G00628 (R12944, EC 2.4.1.386)
  UDP-N-acetyl-D-galactosamine + Lactosylceramide sulfate <=> UDP + Gangliotriaosylceramide-II3 sulfate (R12962, EC 2.4.1.92)
  UDP-glucose + Protopanaxatriol <=> UDP + Ginsenoside F1 (R12995, EC 2.4.1.366)
  Quillaic acid 3-O-beta-D-glucuronide + UDP-alpha-D-galactose <=> Quillaic acid 3-O-beta-D-galactosyl-1,2-beta-D-glucuronide + UDP (R13152, EC 2.4.1.-)
  Quillaic acid 3-O-beta-D-galactosyl-1,2-beta-D-glucuronide + UDP-D-xylose <=> Quillaic acid 3-O-beta-D-xylosyl-1,3-(beta-D-galactosyl-1,2)-beta-D-glucuronide + UDP (R13153, EC 2.4.2.-)
  Quillaic acid 3-O-beta-D-galactosyl-1,2-beta-D-glucuronide + UDP-L-rhamnose <=> Quillaic acid 3-O-alpha-L-rhamnosyl-1,3-(beta-D-galactosyl-1,2)-beta-D-glucuronide + UDP (R13154, EC 2.4.1.-)
  Quillaic acid 3-O-beta-D-xylosyl-1,3-(beta-D-galactosyl-1,2)-beta-D-glucuronide-28-O-beta-D-fucoside + UDP-L-rhamnose <=> Quillaic acid 3-O-beta-D-xylosyl-1,3-(beta-D-galactosyl-1,2)-beta-D-glucuronide-28-O-alpha-L-rhamnosyl-1,2-beta-D-fucoside + UDP (R13157, EC 2.4.1.-)
  Quillaic acid 3-O-alpha-L-rhamnosyl-1,3-(beta-D-galactosyl-1,2)-beta-D-glucuronide-28-O-beta-D-fucoside + UDP-L-rhamnose <=> Quillaic acid 3-O-alpha-L-rhamnosyl-1,3-(beta-D-galactosyl-1,2)-beta-D-glucuronide-28-O-alpha-L-rhamnosyl-1,2-beta-D-fucoside + UDP (R13158, EC 2.4.1.-)
  Quillaic acid 3-O-beta-D-xylosyl-1,3-(beta-D-galactosyl-1,2)-beta-D-glucuronide-28-O-alpha-L-rhamnosyl-1,2-beta-D-fucoside + UDP-D-xylose <=> Quillaic acid 3-O-beta-D-xylosyl-1,3-(beta-D-galactosyl-1,2)-beta-D-glucuronide-28-O-beta-D-xylosyl-1,4-alpha-L-rhamnosyl-1,2-beta-D-fucoside + UDP (R13159, EC 2.4.2.-)
  Quillaic acid 3-O-alpha-L-rhamnosyl-1,3-(beta-D-galactosyl-1,2)-beta-D-glucuronide-28-O-alpha-L-rhamnosyl-1,2-beta-D-fucoside + UDP-D-xylose <=> Quillaic acid 3-O-alpha-L-rhamnosyl-1,3-(beta-D-galactosyl-1,2)-beta-D-glucuronide-28-O-beta-D-xylosyl-1,4-alpha-L-rhamnosyl-1,2-beta-D-fucoside + UDP (R13160, EC 2.4.2.-)
  Quillaic acid 3-O-beta-D-xylosyl-1,3-(beta-D-galactosyl-1,2)-beta-D-glucuronide-28-O-beta-D-xylosyl-1,4-alpha-L-rhamnosyl-1,2-beta-D-fucoside + UDP-D-xylose <=> Quillaic acid 3-O-beta-D-xylosyl-1,3-(beta-D-galactosyl-1,2)-beta-D-glucuronide-28-O-beta-D-xylosyl-1,3-beta-D-xylosyl-1,4-alpha-L-rhamnosyl-1,2-beta-D-fucoside + UDP (R13161, EC 2.4.2.-)
  Quillaic acid 3-O-beta-D-xylosyl-1,3-(beta-D-galactosyl-1,2)-beta-D-glucuronide-28-O-beta-D-xylosyl-1,4-alpha-L-rhamnosyl-1,2-beta-D-fucoside + UDP-apiose <=> Quillaic acid 3-O-beta-D-xylosyl-1,3-(beta-D-galactosyl-1,2)-beta-D-glucuronide-28-O-beta-D-apiosyl-1,3-beta-D-xylosyl-1,4-alpha-L-rhamnosyl-1,2-beta-D-fucoside + UDP (R13162, EC 2.4.2.-)
  Quillaic acid 3-O-alpha-L-rhamnosyl-1,3-(beta-D-galactosyl-1,2)-beta-D-glucuronide-28-O-beta-D-xylosyl-1,4-alpha-L-rhamnosyl-1,2-beta-D-fucoside + UDP-apiose <=> Quillaic acid 3-O-alpha-L-rhamnosyl-1,3-(beta-D-galactosyl-1,2)-beta-D-glucuronide-28-O-beta-D-apiosyl-1,3-beta-D-xylosyl-1,4-alpha-L-rhamnosyl-1,2-beta-D-fucoside + UDP (R13163, EC 2.4.2.-)
  Quillaic acid 3-O-alpha-L-rhamnosyl-1,3-(beta-D-galactosyl-1,2)-beta-D-glucuronide-28-O-beta-D-xylosyl-1,4-alpha-L-rhamnosyl-1,2-beta-D-fucoside + UDP-D-xylose <=> Quillaic acid 3-O-alpha-L-rhamnosyl-1,3-(beta-D-galactosyl-1,2)-beta-D-glucuronide-28-O-beta-D-xylosyl-1,3-beta-D-xylosyl-1,4-alpha-L-rhamnosyl-1,2-beta-D-fucoside + UDP (R13164, EC 2.4.2.-)
  UDP-alpha-D-galactofuranose + beta-D-Galactofuranoside <=> UDP + beta-D-Galf-(1->5)-beta-D-galactofuranoside (R13372, EC 2.4.1.398)
  UDP-N-acetyl-D-galactosamine + alpha-N-Acetylneuraminyl-(2->3)-beta-D-galactosyl-(1->4)-beta-D-glucosyl-R <=> UDP + N-Acetyl-beta-D-galactosaminyl-(1->4)-[alpha-N-acetylneuraminyl-(2->3)]-beta-D-galactosyl-(1->4)-beta-D-glucosyl-R (R13540, EC 2.4.1.165)

## Pathways
  Pyrimidine metabolism (map00240)
  Zeatin biosynthesis (map00908)
  Metabolic pathways (map01100)
  Nucleotide metabolism (map01232)
  Biosynthesis of cofactors (map01240)
  Neuroactive ligand-receptor interaction (map04080)
  Neuroactive ligand signaling (map04082)

## Modules
  Pyrimidine ribonucleotide biosynthesis, UMP => UDP/UTP,CDP/CTP (M00052)
  Deoxyribonucleotide biosynthesis, ADP/GDP/CDP/UDP => dATP/dGTP/dCTP/dUTP (M00053)
  Pyrimidine deoxyribonucleotide biosynthesis, UDP => dTTP (M00938)

## Networks
  Efferocytosis (nt06535)

## Classification
  Compounds with biological roles > Nucleic acids > Nucleotides > Ribonucleotides

## Comment
  Same as: G10619

## Cross-references
  CAS: 58-98-0
  PubChem: 3317
  ChEBI: 17659
  KNApSAcK: C00007313
  PDB-CCD: UDP[PDBj]
  J-GLOBAL: J4.595K
